# AMOTL2
Type: protein
Organism: Homo sapiens
Identifier: Q9Y2J4
Protein name: Angiomotin-like protein 2

Targets:
- AMOTL2 up-regulates Angiogenesis (phenotype) (indirect). PMID 21937427
- AMOTL2 up-regulates Cell_migration (phenotype) (indirect). PMID 21937427
- AMOTL2 up-regulates the activity of SRC by binding; regulator modified by phosphorylation:Tyr107. PMID 21937427
- AMOTL2 up-regulates the activity of LATS2 by relocalization. PMID 34404733